Thiopurine (cpd01212) in ModelSEED biochemistry

formula C5H4N4S, charge 0, mass 152.0; SMILES S=c1[nH]cnc2[nH]cnc12; InChIKey GLVAUDGFNGKCSF-UHFFFAOYSA-N

Synonyms: 1,7-dihydro-6H-purine-6-thione; 6 MP; 6-MP; 6-Mercaptopurine; 6-Thiohypoxanthine; 6-Thioxopurine; 6-mercaptopurine; Mercaptopurina

KEGG C01756, C02380; MetaCyc CPD-15916; ChEBI 50667; BiGG 6mpur

Formed in:
- Thiopurine [outside] <=> Thiopurine [inside] (rxn34421)
- 2 H+ + Azathioprine <=> Thiopurine + 1-Methyl-4-nitroimidazole (rxn39889)
Consumed in:
- S-Adenosyl-L-methionine + Thiopurine <=> S-Adenosyl-homocysteine + H+ + Thiopurine S-methylether (rxn02629, EC 2.1.1.67)
- S-Adenosyl-L-methionine + Thiopurine <=> S-Adenosyl-homocysteine + H+ + 6-Methylmercaptopurine (rxn14313)
- 2 H2O + 2 O2 + Thiopurine => 2 H2O2 + 6-Thiourate (rxn39890)
- PRPP + Thiopurine <=> PPi + H+ + 6-Thioinosine 5'-monophosphate (rxn39891)